MMRN2: pathway-derived functional interactions
Reactome functional interaction network. Organism: Homo sapiens.

MMRN2 is acted on by [catalysis] FUT10, FUT11.
MMRN2 is acted on by [expression control] CTCF.